Relations of Homo sapiens SNORD61 in Comparative Toxicogenomics Database, through Pathway Commons

SNORD61 is affected by Resveratrol [PMID 26667767]; lipopolysaccharide [PMID 26667767]; rotenone [PMID 29955902].